alginate biosynthesis protein Alg44 (alg44, PA3542)

Organism: Pseudomonas aeruginosa PAO1
Location: Periplasmic
General function: response to stimulus, alginic acid biosynthetic process, alginic acid biosynthetic process, single-species biofilm formation
Specific function: long-chain fatty acid-CoA ligase activity, cyclic-di-GMP binding